(9Z,12Z)-octadecadienoyl-CoA + 2 Fe(II)-[cytochrome b5] + O2 + 2 H(+) = (9Z,12Z,15Z)-octadecatrienoyl-CoA + 2 Fe(III)-[cytochrome b5] + 2 H2O
Rhea reaction RHEA:66040

Left side:
- (9Z,12Z)-octadecadienoyl-CoA [linoleoyl-CoA(4−)]: CHEBI:57383; formula C39H62N7O17P3S, charge -4; SMILES CCCCC/C=C\C/C=C\CCCCCCCC(=O)SCCNC(=O)CCNC(=O)[C@H](O)C(C)(C)COP(=O)([O-])OP(=O)([O-])OC[C@H]1O[C@@H](n2cnc3c(N)ncnc32)[C@H](O)[C@@H]1OP(=O)([O-])[O-]
- O2 [dioxygen]: CHEBI:15379; formula O2, charge 0; SMILES O=O
- 2 x Fe(II)-[cytochrome b5]: GENERIC:10438; reactive part Fe(2+) (CHEBI:29033)
- 2 x H(+) [hydron]: CHEBI:15378; formula H, charge 1; SMILES [H+]
Right side:
- (9Z,12Z,15Z)-octadecatrienoyl-CoA [α-linolenoyl-CoA(4−)]: CHEBI:74034; formula C39H60N7O17P3S, charge -4; SMILES CC/C=C\C/C=C\C/C=C\CCCCCCCC(=O)SCCNC(=O)CCNC(=O)[C@H](O)C(C)(C)COP(=O)([O-])OP(=O)([O-])OC[C@H]1O[C@@H](n2cnc3c(N)ncnc32)[C@H](O)[C@@H]1OP(=O)([O-])[O-]
- 2 x Fe(III)-[cytochrome b5]: GENERIC:10439; reactive part Fe(3+) (CHEBI:29034)
- 2 x H2O [water]: CHEBI:15377; formula H2O, charge 0; SMILES O
Reaction SMILES (left to right): CCCCC/C=C\C/C=C\CCCCCCCC(=O)SCCNC(=O)CCNC(=O)[C@H](O)C(C)(C)COP(=O)([O-])OP(=O)([O-])OC[C@H]1O[C@@H](N2C=NC3=C2N=CN=C3N)[C@H](O)[C@@H]1OP(=O)([O-])[O-].[Fe+2].[Fe+2].O=O.[H+].[H+]>>CC/C=C\C/C=C\C/C=C\CCCCCCCC(=O)SCCNC(=O)CCNC(=O)[C@H](O)C(C)(C)COP(=O)([O-])OP(=O)([O-])OC[C@H]1O[C@@H](N2C=NC3=C2N=CN=C3N)[C@H](O)[C@@H]1OP(=O)([O-])[O-].[Fe+3].[Fe+3].[H]O[H].[H]O[H]
Status: approved, chemically balanced.
Cross-references: MetaCyc RXN-16228; KEGG R12205
Specific form of: (9Z,12Z)-octadecadienoyl-CoA + AH2 + O2 = (9Z,12Z,15Z)-octadecatrienoyl-CoA + A + 2 H2O (RHEA:36891)

Enzymes curated in Swiss-Prot (2 proteins, 1 organisms):
- Caenorhabditis elegans: fat-2, Delta(12) fatty acid desaturase fat-2 (G5EGA5; physiological direction left-to-right; experimental; PMID:22041902); fat-1, Omega-3 fatty acid desaturase fat-1 (Q9NEQ0; physiological direction left-to-right; experimental; PMID:14765186, PMID:22041902, PMID:24391980, PMID:9037020)

Literature: PMID:22041902
